Organism: Edwardsiella ictaluri (strain 93-146)

Sub-pathway: XMP from xanthine
Step 1 of 1: Xanthine-guanine phosphoribosyltransferase, gene gpt (NT01EI_0912), UniProt C5B9M4, EC 2.4.2.-, 2.4.2.22
  guanine + 5-phospho-alpha-D-ribose 1-diphosphate => GMP + diphosphate [RHEA:25424]
  xanthine + 5-phospho-alpha-D-ribose 1-diphosphate => XMP + diphosphate [RHEA:10800]
  hypoxanthine + 5-phospho-alpha-D-ribose 1-diphosphate => IMP + diphosphate [RHEA:17973]
  Cofactors: Mg(2+)
  Location: Cell inner membrane; Peripheral membrane protein
  Function: Purine salvage pathway enzyme that catalyzes the transfer of the ribosyl-5-phosphate group from 5-phospho-alpha-D-ribose 1-diphosphate (PRPP) to the N9 position of the 6-oxopurines guanine and xanthine to form the corresponding ribonucleotides GMP (guanosine 5'-monophosphate) and XMP (xanthosine 5'-monophosphate), with the release of PPi. To a lesser extent, also acts on hypoxanthine.
  Evidence for the pathway: by sequence model

Pathway: XMP biosynthesis via salvage pathway (purine metabolism) in Edwardsiella ictaluri (strain 93-146).
